Source: MetaCyc pathway diagram

Processes:
1. uroporphyrinogen-III + 4 H+ => coproporphyrinogen III + 4 CO2
   catalysed by: uroporphyrinogen decarboxylase; uroporphyrinogen decarboxylase [chloroplast stroma]; HemE; HemE (inhibited by Cu2+, Hg2+, phenylglyoxal, coproporphyrin III, uroporphyrin I, N-ethylmaleimide, uroporphyrin III, porphobilinogen, iodoacetamide, coproporphyrin I, haematoporphyrin IX); UPD
2. 2 SAM + coproporphyrinogen III => 2 5'-deoxyadenosine + protoporphyrinogen IX + 2 met + 2 CO2
   catalysed by: HemN
3. protoporphyrinogen IX + 3 O2 => protoporphyrin IX + 3 hydrogen peroxide
   catalysed by: protoporphyrinogen IX oxidase isozyme II [mitochondrion] (inhibited by acifluorfen [mitochondrion]); HemJ; HemG; PPO (needs or is activated by FAD [mitochondrial inner membrane]) (inhibited by acifluorfen [mitochondrial inner membrane]); PPOX (inhibited by acifluorfen)
4. protoporphyrin IX + Fe2+ => 2 H+ + ferroheme b
   catalysed by: YfeX; ferrochelatase; HemH; EfeB; HemH [membrane] (inhibited by iodoacetamide [membrane], N-ethylmaleimide [membrane], Hg2+ [membrane], heme b [membrane], diacetyl [membrane], copper sulfate [membrane])
5. coproporphyrinogen III + O2 + 2 H+ => 2 H2O + 2 CO2 + protoporphyrinogen IX
   catalysed by: coproporphyrinogen-III oxidase; HEMF1 [plastid]; coproporphyrinogen III oxidase; HemF; HemF (needs or is activated by Mn2+) (inhibited by protoporphyrin IX)
6. protoporphyrinogen IX + 3 MQ [plasma membrane] => 3 MQH2 [plasma membrane] + protoporphyrin IX
   catalysed by: HemG

Pathway name: superpathway of heme b biosynthesis from uroporphyrinogen-III

Identifier: PWY0-1415
